# GDP-D-Rha4NAc biosynthesis, GDP-Man => GDP-D-Rha4N => GDP-D-Rha4NAc
KEGG module M01020
Class: Pathway modules > Glycan metabolism > Nucleotide sugar biosynthesis

## Reaction steps
1. GDP-mannose => GDP-4-dehydro-6-deoxy-D-mannose. GDP-mannose <=> GDP-4-dehydro-6-deoxy-D-mannose + H2O (R00888, EC 4.2.1.47); catalysed by GDPmannose 4,6-dehydratase (gmd, GMDS, K01711). Genes: human GMDS; Arabidopsis MUR1, GMD1; E. coli gmd.
2. GDP-4-dehydro-6-deoxy-D-mannose => GDP-4-amino-4,6-dideoxy-alpha-D-mannose. GDP-4-amino-4,6-dideoxy-alpha-D-mannose + 2-Oxoglutarate <=> GDP-4-dehydro-6-deoxy-D-mannose + L-Glutamate (R10460, EC 2.6.1.102); catalysed by perosamine synthetase (per, rfbE, K13010).
3. GDP-4-amino-4,6-dideoxy-alpha-D-mannose => GDP-4-acetamido-4,6-dideoxy-alpha-D-mannose. Acetyl-CoA + GDP-4-amino-4,6-dideoxy-alpha-D-mannose <=> CoA + GDP-4-acetamido-4,6-dideoxy-alpha-D-mannose (R10514, EC 2.3.1.227); catalysed by GDP-perosamine N-acetyltransferase (perB, wbdR, K17939).

## Required orthologs, block by block
1. GDPmannose 4,6-dehydratase (gmd, GMDS, K01711)
2. perosamine synthetase (per, rfbE, K13010)
3. GDP-perosamine N-acetyltransferase (perB, wbdR, K17939)

## Logical definition
K01711 K13010 K17939

## Organisms with the complete set
- 10 genomes: Bacteria 10
- Including Escherichia coli O157:H7 EDL933 (EHEC), Escherichia coli O157:H7 Sakai (EHEC), Escherichia coli O157:H7 TW14359 (EHEC), Escherichia coli O157:H7 Xuzhou21 (EHEC), Citrobacter portucalensis, Lysobacter sp. TY2-98

## Pathways
- O-Antigen nucleotide sugar biosynthesis (map00541)
- Metabolic pathways (map01100)
- Biosynthesis of nucleotide sugars (map01250)

## Reaction modules
- RM043  Transamination and N-acetylation in deoxysugar biosynthesis

## References
- Albermann C and Beuttler H. Identification of the GDP-N-acetyl-d-perosamine producing enzymes from Escherichia coli O157:H7. FEBS Lett 582:479-84 (2008) doi:10.1016/j.febslet.2008.01.005
